Thyrotropin alfa (USAN/INN)
KEGG drug D06120
Also called: Thyrotropin alfa (genetical recombination) (JAN); Thyrotropin human alfa (genetical recombination); Thyrogen (TN)

Efficacy
  Diagnostic aid, Thyrotropin-releasing hormone receptor agonist

Targets
  TRHR

Pathways of the targets
  Neuroactive ligand-receptor interaction (hsa04080)

Classification
  Anatomical Therapeutic Chemical (ATC) classification > H SYSTEMIC HORMONAL PREPARATIONS, EXCL. SEX HORMONES AND INSULINS > H01 PITUITARY AND HYPOTHALAMIC HORMONES AND ANALOGUES > H01A ANTERIOR PITUITARY LOBE HORMONES AND ANALOGUES > H01AB Thyrotropin > H01AB01 Thyrotropin alfa
  Anatomical Therapeutic Chemical (ATC) classification > V VARIOUS > V04 DIAGNOSTIC AGENTS > V04C OTHER DIAGNOSTIC AGENTS > V04CJ Tests for thyreoidea function > V04CJ01 Thyrotropin
  Therapeutic category of drugs in Japan > 7  Agents not mainly for therapeutic purpose > 79  Other agents not mainly for therapeutic purpose > 799  Miscellaneous > 7990  Miscellaneous
  Target-based classification of drugs > G Protein-coupled receptors > Rhodopsin family > Thyrotropin-releasing hormone > TRHR
  New drug approvals in Europe [br08329.html] > European public assessment reports (EPAR) authorised medicine
  New drug approvals in Japan [br08318.html] > Drugs with new active ingredients

Comment
  Adjunctive diagnostic tool for serum thyroglobulin testing in well differentiated thyroid cancer
  Therapeutic category: 7990
  ATC code: H01AB01 V04CJ01
  Product: D06120<JP/US>

Cross-references
  CAS: 194100-83-9
  PubChem: 47207778
